IMPDH1 homotetramer
Homo sapiens, CORUM

IMP dehydrogenase (IMPDH) catalyzes the NAD-dependent oxidation of IMP to XMP and serves as the key enzyme in de novo GTP biosynthesis. IMPDH activity is closely associated with cell proliferation, and inhibition of this enzyme has been shown to exert anticancer, antiviral, and immunosuppressive effects. In humans, IMPDH exists in two isoforms, type 1 (IMPDH1) and type 2 (IMPDH2). mRNA transcripts of IMPHD1 and IMPDH2 are differentially regulated in a striking manner: IMPHD1 is constitutively expressed and is the predominant isoform in normal cells, while IMPDH2 is selectively upregulated in neoplastic and proliferating cells, emerging as the dominant species in these contexts.

Synonyms: Inosine-5'-monophosphate dehydrogenase 1 homotetramer
Functions: GMP biosynthetic process
Drugs: Using enzyme inhibition experiments with human IMPDH1, it was shown that mycophenolic acid and mycophenolate mofetil inhibit the activity of the IMPDH1 homotetramer (PMID: 7903306).
Cell line: in vitro
Purification: cosedimentation through density gradient
Reference: PMID 7903306

Subunits (1):
- IMPDH1 (inosine monophosphate dehydrogenase 1): Inosine-5'-monophosphate dehydrogenase 1; 4 copies
